A drug

## Properties
- Formula: C21H27N
- Exact mass: 293.2144
- Mol weight: 293.44

## Efficacy
- Antidepressant

## Interactions
- Drug interaction

## Class
- Neuropsychiatric agent
- DG01730  Non-selective monoamine reuptake inhibitor
- DG01728  Tricyclic antidepressant

This drug is Butriptyline (INN).
KEGG drug D07601
Also called: Evadyne (TN)

## Classification
- Anatomical Therapeutic Chemical (ATC) classification > N NERVOUS SYSTEM > N06 PSYCHOANALEPTICS > N06A ANTIDEPRESSANTS > N06AA Non-selective monoamine reuptake inhibitors > N06AA15 Butriptyline
- Drug groups > Neuropsychiatric agent > DG01730  Non-selective monoamine reuptake inhibitor > DG00939  Butriptyline
- Drug groups > Neuropsychiatric agent > DG01728  Tricyclic antidepressant > DG00939  Butriptyline

## Comment
- ATC code: N06AA15
- Chemical structure group: DG00939

## Cross-references
- CAS: 35941-65-2
- PubChem: 51091911
- LigandBox: D07601
- NIKKAJI: J349.742I J42.178B
